Type: synthetic organic

Targets:
1. mGlu8 receptor [Grm8] (allosteric modulator, positive; pEC50 6.7; rat; PMID 42460925)
2. mGlu8 receptor [GRM8] (allosteric modulator, positive, selective; pEC50 6.8; human; PMID 42460925)
3. mGlu8 receptor [Grm8] (allosteric modulator, positive; pEC50 6.7; mouse; PMID 42460925)

Ligand: VU6081679